Two S-phase checkpoint responses in S
dNTP pool levels modulate mutator phenotypes of error-prone DNA polymerase ε variants. Lindsey N. Williams, et al. Proc Natl Acad Sci U S A. 2015 May 12;112(19):E2457-E2466. PMC4434706, F1

Two S-phase checkpoint responses in S. cerevisiae. The S-phase checkpoint is triggered in the DNA damage signaling pathway by replication protein A (RPA)-coated DNA (red circles) resulting from ssDNA repair intermediates, resected ends of double-stranded breaks, or collapsed replication forks. In the replication stress signaling pathway, the S-phase checkpoint is triggered by stalled replication forks (α, δ, ε; replicative DNA polymerases). The two signaling pathways converge at Mec1/Ddc2, which phosphorylates Rad53 with the help of Rad9 (DNA damage) or Mrc1 (replication stress). Phospho-Rad53 then activates Dun1, which, in turn, inactivates three repressors (Sml1, Crt1, and Dif1) of RNR. RNR generates dNDPs from NDPs, which are then converted to dNTPs by nucleoside diphosphate kinases. Higher dNTP concentrations facilitate DNA repair and replication fork restart. Blue lines are signals that increase dNTP pools. Red lines are signals that repress dNTP pools. Adapted from ref. .

Candidate Homo sapiens genes, from OCR of the figure and alias matching: RAD17, DNA2, MRC1
